ZC3H4 (zinc finger CCCH-type containing 4)
Homo sapiens, CollecTRI2

Regulator class: DNA-binding transcription factor
Content: signed links from curated resources and from text mining of abstracts (ExTRI2); counts in brackets are statements of an increase or a decrease

Activated targets (2):
- ENG (endoglin): ExTRI2 (3 up, 0 down); PMID 33545378
- IL10 (interleukin 10): ExTRI2; PMID 35962397
